Curated chemical-gene interactions, Comparative Toxicogenomics Database
Organism: Mus musculus

The compound results in decreased activity of protein:
- Avp, Kng1 (PMID 9443610)

Interactions in context:
- the compound binds to and results in increased activity of NR1I2 protein (PMID 33049310)
- the compound binds to and results in increased activity of PPARG protein (PMID 33049310)

Effects on cell and tissue processes:
- the compound results in decreased cell population proliferation (PMID 9443610)

Compound: oryzalin (MeSH C012465)
